# PerR regulon

Organism: Staphylococcus aureus subsp. aureus NCTC 8325
Source: CollecTF

Repressed targets (9):
- SAOUHSC_01327, catalase: site AATTATAATTATTATAAAT at NC_007795.1:1269992-1270010, Beta-gal reporter assay, PMID 11349039
Operon SAOUHSC_00365 to SAOUHSC_00364
  - SAOUHSC_00365, alkyl hydroperoxide reductase subunit C: site GATTAGAATTATTATAATT at NC_007795.1:371895-371913, Beta-gal reporter assay, PMID 11349039
  - SAOUHSC_00364, alkyl hydroperoxide reductase subunit F
- SAOUHSC_02381, hypothetical protein: site GATTAGAATTATTATAATA at NC_007795.1:2203494-2203512, Beta-gal reporter assay, PMID 11349039
- SAOUHSC_01997, ferric uptake regulator-like protein: site AATAATAATTATTATATAA at NC_007795.1:1907688-1907706, Beta-gal reporter assay, PMID 11349039
- SAOUHSC_01592, transcriptional regulator Fur: site GATTTTAATTATTAGTAGG at NC_007795.1:1518395-1518413, Beta-gal reporter assay, PMID 11349039
- SAOUHSC_02108, ferritin: site AATTATAATTATTATTATT at NC_007795.1:1981525-1981543, Beta-gal reporter assay, PMID 11349039
- SAOUHSC_00785, thioredoxin reductase: site GCATATAATTATTATTATT at NC_007795.1:766303-766321, Beta-gal reporter assay, PMID 11349039
- SAOUHSC_01999, hypothetical protein: site TCATAAAATTATTATAATG at NC_007795.1:1909196-1909214, Beta-gal reporter assay, PMID 11349039

Regulator gene: Q2G282, ferric uptake regulator-like protein
